spantide
organism not stated, Comparative Toxicogenomics Database, MeSH C042867

Interactions in context:
- spantide binds to and results in decreased activity of TACR1 protein (PMID 17961222)
